Organism: Homo sapiens
Source: CollecTRI2
Regulator class: DNA-binding transcription factor
Content: signed links from curated resources and from text mining of abstracts (ExTRI2); counts in brackets are statements of an increase or a decrease

Targets with no sign in the literature, given a positive sign by the database's default rules (3):
- CDX2 (caudal type homeobox 2): ExTRI2; PMID 26092847
- NANOG (Nanog homeobox): ExTRI2; PMID 26092847
- POU5F1 (POU class 5 homeobox 1): ExTRI2; PMID 26092847

Regulator: UBTFL1 (upstream binding transcription factor like 1)
